slc16a2 (ZFIN:ZDB-GENE-120117-1)
GO-CAM causal activity model. Organism: Danio rerio.

Annotated activities:
- slc16a2 acts causally upstream of or within thyroid gland development [mutant phenotype: PMID 24693966]
- slc16a2 acts causally upstream of or within spinal cord development [mutant phenotype: PMID 24877564]
- slc16a2 acts causally upstream of or within chordate embryonic development [mutant phenotype: PMID 23161551]
- slc16a2 acts causally upstream of or within brain development [mutant phenotype: PMID 24693966]
- slc16a2 acts causally upstream of or within spinal cord oligodendrocyte cell differentiation [mutant phenotype: PMID 27664134]
- slc16a2 acts causally upstream of or within central nervous system development [mutant phenotype: PMID 23161551]
- slc16a2 acts causally upstream of or within locomotion [mutant phenotype: PMID 24693966]
- slc16a2 acts causally upstream of or within oligodendrocyte differentiation [mutant phenotype: PMID 27664134]
- slc16a2 acts causally upstream of or within neuron differentiation [mutant phenotype: PMID 24877564]
- slc16a2 acts causally upstream of or within Schwann cell differentiation [mutant phenotype: PMID 27664134]
- slc16a2 has thyroid hormone binding [direct assay: PMID 21952246]